Pathway: dUMP biosynthesis
Organism: Helicobacter pylori (strain J99 / ATCC 700824) (Campylobacter pylori J99)

Class: Pyrimidine metabolism

Sub-pathway: dUMP from dCTP (dUTP route)
Step 1 of 2: dCTP deaminase, gene dcd (jhp_1009), UniProt Q9ZKD0, EC 3.5.4.13
  dCTP + H2O + H(+) = dUTP + NH4(+) [RHEA:22680]
  Function: Catalyzes the deamination of dCTP to dUTP.
  Evidence for the pathway: by sequence model
Step 2 of 2: Deoxyuridine 5'-triphosphate nucleotidohydrolase, gene dut (jhp_0799), UniProt Q9ZKY3, EC 3.6.1.23
  dUTP + H2O = dUMP + diphosphate + H(+) [RHEA:10248]
  Cofactors: Mg(2+)
  Function: This enzyme is involved in nucleotide metabolism: it produces dUMP, the immediate precursor of thymidine nucleotides and it decreases the intracellular concentration of dUTP so that uracil cannot be incorporated into DNA.
  Evidence for the pathway: by sequence model
